Target: WNT7B
Organism: Homo sapiens
Identifier: P56706
Protein name: Protein Wnt-7b

Regulation collected from pathway and interaction resources:
DKK1 (Dickkopf-related protein 1) inhibits WNT7B [ACSN, CellChatDB-cofactors; PMID 11448771, 17804805, 22807036]
PORCN (Protein-serine O-palmitoleoyltransferase porcupine) activates WNT7B [CellChatDB-cofactors, HPRD, Wang; PMID 10866835]
Signalling regulators without a cited paper, each inhibits WNT7B: CER1, SFRP1, SFRP2, SFRP4, SFRP5, WIF1 [CellChatDB-cofactors, CellPhoneDB, Wang]; DKK2, DKK4, DRAXIN, IGFBP4, NOTUM, SERPINF1, SOST, SOSTDC1 [CellChatDB-cofactors]; FRZB [CellChatDB-cofactors, CellPhoneDB]
Signalling regulators without a cited paper, each activates WNT7B: GLI1, GLI2, GLI3 [Wang]; RSPO1, RSPO2, RSPO3, RSPO4 [CellChatDB-cofactors]
AR (Androgen receptor) induces transcription of WNT7B [TRRUST, DoRothEA confidence D; PMID 21741601]
ATF3 (Cyclic AMP-dependent transcription factor ATF-3) induces transcription of WNT7B [ExTRI, NTNU.Curated; PMID 21304988]
FOXA2 (Hepatocyte nuclear factor 3-beta) induces transcription of WNT7B [ExTRI, Pavlidis2021; PMID 11914369]
GATA6 (Transcription factor GATA-6) induces transcription of WNT7B [ExTRI, Pavlidis2021; PMID 11914369]
GLI3 (Transcription activator GLI3) induces transcription of WNT7B [HOCOMOCO, KEGG, Pavlidis2021, DoRothEA confidence C; PMID 21452227]
MSX2 (Homeobox protein MSX-2) induces transcription of WNT7B [ExTRI, NTNU.Curated; PMID 21514273]
NKX2-1 (Homeobox protein Nkx-2.1) induces transcription of WNT7B [Pavlidis2021; PMID 11914369]

Intercellular roles and location: ecm, extracellular, intracellular, ligand, secreted, transmembrane
NetPath pathways: Wnt